Pathway figure: Primary metabolism analysis of the WT and pccB1 inhibitory strains
Paper: Coordinated regulation of propionyl-CoA carboxylase subunits drives precursor flux optimization in spinosad production. Ziyuan Xia, et al. Front Microbiol. 2025;16(NA). PMC12481512, F5
Text mining of the figure suggests these Homo sapiens genes: RPE, GAPDH, GALM, G6PD, ACADM, EDA, PDHB, HMGCL, HIBADH, CS, ACADS, SDHA, DLD

Caption: Primary metabolism analysis of the WT and pccB1 inhibitory strains. The figure depicts the key spinosad biosynthesis-related primary metabolism pathways and protein expression associated with them. Red color indicates upregulated proteins. The green color suggests downregulated proteins. Different color panels represent different metabolic pathways
